# ISC1 (Inositol phosphosphingolipids phospholipase C, P40015), Saccharomyces cerevisiae S288c

Lipid metabolism enzyme curated in SwissLipids (SLP:000001859). Curated reactions: 3.

- 1 H2O + 1 Ceramide phosphoinositol (t18:0) => 1 Ceramide (t18:0) + 1 H+ + 1 D-myo-inositol 1-phosphate [RHEA:55689]
- 1 Ceramide phosphomannosylinositols + 1 H2O => 1 H+ + 1 Ceramide + 1 mannosylinositol-1-phosphate [RHEA:55697]
- 1 Ceramide inositol phosphomannosylinositol (t18:0) + 1 H2O => 1 Ceramide (t18:0) + 1 mannose-(1D-myo-inositol 1-phosphate)2 + 1 H+ [RHEA:55701]